One subsystem of iCBG21FR (BioModels MODEL2102050001), a genome-scale metabolic model of Corynebacterium glutamicum ATCC 13032: 7 reactions and 6 genes.

1. Diaminohydroxyphosphoribosylaminopryrimidine deaminase (25drapp), EC 3.5.4.26
   2,5-Diamino-6-(ribosylamino)-4-(3H)-pyrimidinone 5'-phosphate + H2O + H+ -> Ammonium + 5-Amino-6-(5'-phosphoribosylamino)uracil  (cytosol)
   Genes: lcl_NC_006958_1_prot_WP_011014471_1_1552

2. GTP cyclohydrolase II
   GTP + 3 H2O -> 2 5 Diamino 6 hydroxy 4 5 phosphoribosylamino pyrimidine + 2 H+ + Diphosphate + Formate  (cytosol)
   Genes: lcl_NC_006958_1_prot_WP_003856016_1_1550

3. Diaminohydroxyphosphoribosylaminopyrimidine deaminase
   2 5 Diamino 6 hydroxy 4 5 phosphoribosylamino pyrimidine + H2O + H+ -> Ammonium + 5-Amino-6-(5'-phosphoribosylamino)uracil  (cytosol)
   Genes: lcl_NC_006958_1_prot_WP_011014471_1_1552

4. FMN adenylyltransferase, EC 2.7.7.2
   ATP + H+ + FMN -> FAD + Diphosphate  (cytosol)
   Genes: lcl_NC_006958_1_prot_WP_011014798_1_1876

5. Riboflavin kinase, EC 2.7.1.26
   Riboflavin + ATP -> H+ + ADP + FMN  (cytosol)
   Genes: lcl_NC_006958_1_prot_WP_011014410_1_1465 or lcl_NC_006958_1_prot_WP_011014798_1_1876

6. Riboflavin synthase, EC 2.5.1.78, 2.5.1.9
   4-(1-D-Ribitylamino)-5-aminouracil + 3,4-dihydroxy-2-butanone 4-phosphate -> 2 H2O + 6,7-Dimethyl-8-(1-D-ribityl)lumazine + Phosphate  (cytosol)
   Genes: lcl_NC_006958_1_prot_WP_003856018_1_1549 and lcl_NC_006958_1_prot_WP_011014470_1_1551

7. Riboflavin synthase, EC 2.5.1.9
   2 6,7-Dimethyl-8-(1-D-ribityl)lumazine -> Riboflavin + 4-(1-D-Ribitylamino)-5-aminouracil  (cytosol)
   Genes: lcl_NC_006958_1_prot_WP_003856018_1_1549 and lcl_NC_006958_1_prot_WP_011014470_1_1551

Subsystem: G cgb00740